Novobiocin biosynthesis in Staphylococcus aureus
Subsystem of Staphylococcus aureus N315 (BioModels MODEL2007150001), a genome-scale metabolic model of Staphylococcus aureus. It holds 2 reactions and 3 genes.
The model assigns no subsystems; reactions are grouped by the KEGG pathway of their KEGG reaction, so a group may be only a fragment of its pathway.

reaction | equation | compartment | EC | gene rule | PMID
R01728: Prephenate:NAD+ oxidoreductase(decarboxylating) | Prephenate + NAD+ ⇌ 3-(4-Hydroxyphenyl)pyruvate + CO2 + NADH + H+ | cytosol | 1.3.1.12 | SA1197 | -
R00734: L-Tyrosine:2-oxoglutarate aminotransferase | L-Tyrosine + 2-Oxoglutarate ⇌ 3-(4-Hydroxyphenyl)pyruvate + L-Glutamate | cytosol | 2.6.1.1, 2.6.1.5, 2.6.1.9, 2.6.1.57 | SA0679 or SA2469 | -